Organism: Rattus norvegicus

Ligands in cell-cell communication lists:
- Flrt1: listed by ConnectomeDB2025; inferred from the human pair; PMID 22405201
- Flrt2 (Leucine-rich repeat transmembrane protein FLRT2): listed by ConnectomeDB2025; inferred from the human pair; PMID 22405201, 30477585
- Flrt3 (Leucine-rich repeat transmembrane protein FLRT3): listed by ConnectomeDB2025; inferred from the human pair; PMID 22405201, 30477585, 36746957
- Tenm2 (Teneurin-2): listed by ConnectomeDB2025; PMID 24273166, 32358586, 36746957
- Tenm4: listed by ConnectomeDB2025; inferred from the human pair; PMID 24273166

Receptor: Adgrl3
Protein name: Adhesion G protein-coupled receptor L3